SNO profile of cell death network in Chagas disease (ChD)
Potential Utility of Protein Targets of Cysteine-S-Nitrosylation in Identifying Clinical Disease Status in Human Chagas Disease. Maria Paola Zago, et al. Front Microbiol. 2018;9:3320. PMC6340995, F7

SNO profile of cell death network in Chagas disease (ChD). PBMC SNO proteome of ChD clinically asymptomatic (ChD CA, n = 25) and ChD clinically symptomatic (ChD CS, n = 28) patients and of normal healthy controls (NH, n = 30) was developed as described in section Materials and Methods. The RoR values for protein spots that were differentially SNO-modified (normalized to change in protein abundance) at p-value of <0.05 were uploaded in the ingenuity Pathway Analysis (IPA) software, and proteins that changed in RoR at fold change: |≥ 1.2| were included in biological modeling by IPA. Shown are molecules that are predicted to be associated with cell death and that were significantly changed in RoR values in (A) ChD CA patients vs. NH controls, (B) ChD CS patients vs. NH controls, and (C) ChD CS vs. ChD CA patients. In the networks, the intensity of red and green colors show the extent of decrease and increase in protein SNO modification, respectively. Brownish orange node/lines and blue node/lines show predicted activation and inhibition, respectively, of a pathway. Gray and yellow lines are used when the putative effect is not completely understood.

Automatic matches of the figure's words to Homo sapiens gene names (unchecked): FGA, FLNA, ANXA1, YY1, VCL, HSPD1, TPM3, THBS1, PNP, PSMB3, PRDX6, CS, GSN, GSTP1, MTPN, HBB
